FBXL15: pathway-derived functional interactions
Reactome functional interaction network. Organism: Homo sapiens.

FBXL15 acts on [catalysis, same complex, shared input] UBE2A.
FBXL15 acts on and is acted on by [catalysis, same complex, shared input] CCDC22, COMMD1, CUL1, DCUN1D3, RBX1, RPS27A, SKP1, UBA52, UBB, UBC.
FBXL15 acts on and is acted on by [catalysis, shared input] BTRC, CCNF, DTX3L, FBXL12, FBXL13, FBXL14, FBXL16, FBXL18, FBXL19, FBXL20, FBXL21P, FBXL22, FBXL3, FBXL4, FBXL5, FBXL7, FBXL8, FBXO10, FBXO11, FBXO15, FBXO17, FBXO2, FBXO21, FBXO22, FBXO27, FBXO30, FBXO31, FBXO32, FBXO4, FBXO40, FBXO41, FBXO44, FBXO6, FBXO7, FBXO9, FBXW10, FBXW11, FBXW12, FBXW2, FBXW4, FBXW5, FBXW7, FBXW8, FBXW9, HECTD2, HERC5, HERC6, HUWE1, LMO7, LONRF1, MIB2, MYLIP, NEDD4L, RBBP6, RBCK1, RLIM, RNF114, RNF115, RNF144B, RNF19A, RNF19B, RNF213, RNF217, SIAH1, SIAH2, SKP2, SMURF2, SPSB1, TRIM21, TRIM36, TRIM69, TRIP12, UBR2, UNKL, WSB1, ZNRF1, ZNRF2.
FBXL15 is acted on by [catalysis, inhibition, same complex, shared input] DCUN1D1, NEDD8, UBE2M.
FBXL15 is acted on by [catalysis] COPS2, COPS3, COPS4, COPS5, COPS6, COPS7A, COPS7B, COPS8, GPS1.
FBXL15 is functionally linked, without direction, to [same complex, shared input] CAND1.